Pathway figure: New Era in the Treatment of Iron Deficiency Anaemia Using Trimaltol Iron and Other Lipophilic Iron Chelator Complexes: Historical Perspectives of Discovery and Future Applications
Paper: New Era in the Treatment of Iron Deficiency Anaemia Using Trimaltol Iron and Other Lipophilic Iron Chelator Complexes: Historical Perspectives of Discovery and Future Applications. George J. Kontoghiorghes, et al. Int J Mol Sci. 2021 Jun;22(11):5546. PMC8197347, F1

Caption: Mechanisms of iron absorption at the enterocyte. Animated image of the regulatory pathways involved in iron absorption. Iron metabolic pathways involving the apical divalent metal transported protein (DMT1), ferritin, hepcidin, ferroportin, and transferrin. A parallel, non-regulatory iron absorption pathway is also shown using lipophilic iron chelator complexes. In contrast to lipophilic chelators, hydrophilic chelators appear to inhibit iron absorption.
